elovl5 (J9RB61), Esox lucius

Lipid metabolism enzyme curated in SwissLipids (SLP:000000819). Curated reactions: 7.

1. (8Z,11Z,14Z)-eicosatrienoyl-CoA + H+ + malonyl-CoA => 3-oxo-(10Z,13Z,16Z)-docosatrienoyl-CoA + CoA + CO2 (RHEA:37092)
2. (9Z,12Z,15Z)-octadecatrienoyl-CoA + malonyl-CoA + H+ => 3-oxo-(11Z,14Z,17Z)-eicosatrienoyl-CoA + CO2 + CoA (RHEA:36524)
3. malonyl-CoA + H+ + (6Z,9Z,12Z,15Z)-octadecatetraenoyl-CoA => CO2 + 3-oxo-(8Z,11Z,14Z,17Z)-eicosatetraenoyl-CoA + CoA (RHEA:35392)
4. H+ + (9Z,12Z)-octadecadienoyl-CoA + malonyl-CoA => 3-oxo-(11Z,14Z)-eicosadienoyl-CoA + CoA + CO2 (RHEA:36504)
5. malonyl-CoA + (5Z,8Z,11Z,14Z)-eicosatetraenoyl-CoA + H+ => 3-oxo-(7Z,10Z,13Z,16Z)-docosatetraenoyl-CoA + CO2 + CoA (RHEA:36476)
6. (5Z,8Z,11Z,14Z,17Z)-eicosapentaenoyl-CoA + malonyl-CoA + H+ => CO2 + CoA + 3-oxo-(7Z,10Z,13Z,16Z,19Z)-docosapentaenoyl-CoA (RHEA:36484)
7. (6Z,9Z,12Z)-octadecatrienoyl-CoA + H+ + malonyl-CoA => 3-oxo-(8Z,11Z,14Z)-eicosatrienoyl-CoA + CoA + CO2 (RHEA:35380)